Curated chemical-gene interactions, Comparative Toxicogenomics Database
Organism: Danio rerio

The compound results in decreased expression of mRNA:
- agr2, kdrl, tek (PMID 35830948)
- prox1a, sox18 (PMID 37335823)

The compound results in increased expression of mRNA:
- angpt2b, baxa, vegfaa (PMID 35830948)

The compound affects the expression of mRNA:
- bcl2a, tp53 (PMID 35830948)

The compound results in decreased phosphorylation of protein:
- akt1 (PMID 37335823)

Interactions in context:
- the compound results in decreased expression of and results in decreased phosphorylation of MAPK1 protein (PMID 37335823)
- the compound results in decreased expression of and results in decreased phosphorylation of MAPK3 protein (PMID 37335823)

Effects on cell and tissue processes:
- the compound results in decreased angiogenesis, in Embryo, Nonmammalian, Blood Vessels (PMID 35830948)
- the compound results in decreased angiogenesis, in Embryo, Nonmammalian, Intestines, Blood Vessels (PMID 35830948)
- the compound results in decreased angiogenesis, in Embryo, Nonmammalian, Retina, Blood Vessels (PMID 35830948)
- the compound affects kidney development, in Embryo, Nonmammalian, Kidney (PMID 37335823)
- [the compound affects larval development] which affects kidney development, in Embryo, Nonmammalian, Kidney (PMID 37335823)
- the compound affects larval development, in Embryo, Nonmammalian (PMID 37335823)
- [the compound affects larval development] which affects vasculature development, in Embryo, Nonmammalian, Lymphatic Vessels (PMID 37335823)
- the compound affects vasculature development, in Embryo, Nonmammalian, Lymphatic Vessels (PMID 37335823)

Compound: cabozantinib (MeSH C558660)
